EDNRA (Homo sapiens): relations recorded in PhosphoSitePlus

EDNRA has its phosphorylation controlled by GRK2 [PMID 14636059, 24064210].